Organism: Homo sapiens

Regulation collected from pathway and interaction resources:
1. ATM (Serine-protein kinase ATM) acts on [this gene product] [SPIKE; PMID 17525332]
2. CNOT4 (CCR4-NOT transcription complex subunit 4) inhibits [this gene product] [SIGNOR; PMID 26575292]
3. E2F4 (Transcription factor E2F4) regulates transcription of [this gene product] [ENCODE-proximal, HTRIdb, PAZAR, ReMap, DoRothEA confidence B; PMID 17531812]
4. STAT6 (Signal transducer and activator of transcription 6) regulates transcription of [this gene product] [PAZAR; PMID 21828071]

Intercellular roles and location: intracellular

Target: RBM15
Identifier: Q96T37
Protein name: RNA-binding protein 15